MNXR201025: reaction in the MetaNetX namespace

Reaction: AH2 + (Z)-1,2-dichloroethene = A + chloroethene + chloride
Not balanced or not checked.
Compounds:
- AH2 (MNXM1105763; chebi:17499), H4*, charge 0, SMILES [H][*]([H])([H])[H]
- (Z)-1,2-dichloroethene (MNXM3235; chebi:28805), C2H2Cl2, charge 0, SMILES Cl/C=C\Cl
- A (MNXM35; chebi:13193), H4*, charge 0, SMILES [H][*]([H])([H])[H]
- chloroethene (MNXM732238; chebi:28509), C2H3Cl, charge 0, SMILES C=CCl
- chloride (MNXM735978; chebi:17996), Cl, charge -1, SMILES [Cl-]

The same reaction in each source database:
- Rhea 67996: (Z)-1,2-dichloroethene + AH2 = chloroethene + chloride + A + H(+)
